Organism: Escherichia coli O8 (strain IAI1)

Member: Elongation factor P, gene efp (ECIAI1_4382), UniProt B7M8R0
  Location: Cytoplasm
  Function: Involved in peptide bond synthesis. Alleviates ribosome stalling that occurs when 3 or more consecutive Pro residues or the sequence PPG is present in a protein, possibly by augmenting the peptidyl transferase activity of the ribosome. Modification of Lys-34 is required for alleviation.
  Evidence for the pathway: by sequence model
Member: Elongation factor protein EfpL, gene efpL (ECIAI1_2253), UniProt B7M521
  Location: Cytoplasm
  Function: Involved in peptide bond synthesis. Alleviates ribosome stalling at di-proline-containing sequences; in rare cases stalled nascent peptides lacking di-Pro can also be rescued.
  Evidence for the pathway: by sequence model

Pathway: polypeptide chain elongation (protein biosynthesis) in Escherichia coli O8 (strain IAI1).
